MTAL (cpd16244) in ModelSEED biochemistry

formula C4H8OS, charge 0, mass 0.0; SMILES CSCCC=O; InChIKey CLUWOWRTHNNBBU-UHFFFAOYSA-N

Synonyms: 3-(Methylmercapto)propionaldehyde; 3-(Methylthio)propanal; 3-(Methylthio)propionaldehyde; 3-(methylsulfanyl)propanal; 3-methylmercapto-propionaldehyde; 3-methylsulfanyl-propanal; 3-methylsulfanylpropanal; 3-methylthio-propionaldehyde

MetaCyc CPD-7036; ChEBI 49017

Formed in:
- MTAL [inside] <=> MTAL [outside] (rxn11333)
- H+ + 4-methylthio 2-oxobutyrate => CO2 + MTAL (rxn11345)
- NAD + 3-hydroxypropyl methyl sulfide <=> NADH + H+ + MTAL (rxn24405, EC 1.1.1.1)